A drug

Properties:
  Formula: C19H27NO7S3
  Exact mass: 477.0950
  Mol weight: 477.62

Efficacy:
  Antibiotic, Cell wall biosynthesis inhibitor

Targets:
  penicillin binding protein

Pathways of the targets:
  Peptidoglycan biosynthesis (ko00550)

Class:
  Antibacterial
  DG01710  beta-Lactam antibiotic
  DG01713  Penicillin skeleton group
  DG01486  Penem

This drug is Sulopenem etzadroxil (USAN).
KEGG drug D09672

Classification:
  Drug groups > Antibacterial > DG01710  beta-Lactam antibiotic > DG01713  Penicillin skeleton group > DG01486  Penem > DG01213  Sulopenem
  Antimicrobials > Antibacterials > Cell wall biosynthesis inhibitor, beta-lactam > Other cephalosporin

Comment:
  beta-Lactam, penem
  Chemical structure group: DG01213

Cross-references:
  PubChem: 124490412
  LigandBox: D09672
